The Triggering Receptor Expressed on Myeloid Cells 2 (TREM2) Family (TC 8.A.218)

Transporter Classification Database family. Class 8: Accessory Factors Involved in Transport; subclass 8.A: Auxiliary transport proteins.

The Triggering Receptor Expressed on Myeloid Cells 2 (TREM2) Family

TREM2 forms a receptor signaling complex with TYROBP which mediates signaling and cell activation following ligand binding (Bouchon et al. 2000). It acts as a receptor for amyloid-beta protein 42, a cleavage product of the amyloid-beta precursor protein APP, and mediates its uptake and degradation by microglia (Yeh et al. 2016, Zhao et al. 2018). Binding to amyloid-beta 42 mediates microglial activation, proliferation, migration, apoptosis and expression of pro-inflammatory cytokines, such as IL6R and CCL3, and the anti-inflammatory cytokine ARG1. TREM2 acts as a receptor for lipoprotein particles such as LDL, VLDL, and HDL and for apolipoproteins such as APOA1, APOA2, APOB, APOE, APOE2, APOE3, APOE4, and CLU to enhance their uptake in microglia (Yeh et al. 2016). It also binds phospholipids (preferably anionic lipids) such as phosphatidylserine, phosphatidylglycerol and sphingomyelin (Sudom et al. 2018). It regulates microglial proliferation by acting as an upstream regulator of the Wnt/beta-catenin signaling cascade, and is required for microglial phagocytosis of apoptotic neurons (Kleinberger et al. 2014). TREM2 exacerbates atherosclerosis development by promoting SMC- and macrophage-derived foam cell formation by regulating scavenger receptor CD36 expression and promoting cholesterol uptake (Guo et al. 2023).

The polymeric immunoglobulin receptor, PIGR, of 764 aas and 2 TMSs, one N-terminal and one at residue 650, near the C-terminus, contains two repeats (residues 31 - 128 and 361 - 455). It mediates selective transcytosis of polymeric IgA and IgM across mucosal epithelial cells. It binds polymeric IgA and IgM at the basolateral surfaces of epithelial cells. The complex is then transported across the cell to be secreted at the apical surface. During this process, a cleavage occurs that separates the extracellular (known as the secretory component) from the transmembrane segment. Through its N-linked glycans, it ensures anchoring of secretory IgA (sIgA) molecules to mucus lining the epithelial surface to neutralize extracellular pathogens (Phalipon et al. 2002). On its own (free form) it may act as a non-specific microbial scavenger to prevent pathogen interactions with epithelial cells (Perrier et al. 2006). The regulatory functions of secretory immunoglobulins (i.e., sIgA) after transport across the membrane by pIgR in Bactrian camel (Camelus bactrianus) lungs (He et al. 2022).